Organism: Homo sapiens
Source: CollecTRI2
Regulator class: DNA-binding transcription factor
Content: signed links from curated resources and from text mining of abstracts (ExTRI2); counts in brackets are statements of an increase or a decrease

Activated targets (30):
- AKT1 (AKT serine/threonine kinase 1): ExTRI2 (2 up, 0 down); PMID 33791221, 34783291
- ALDH1A1 (aldehyde dehydrogenase 1 family member A1): ExTRI2; PMID 33791221
- ATF4 (activating transcription factor 4): ExTRI2 (2 up, 0 down); PMID 37935302, 37461630
- BBC3 (BCL2 binding component 3): ExTRI2; PMID 31218831, 31531877
- CCNE1 (cyclin E1): ExTRI2; PMID 31270335
- CD44 (CD44 molecule (IN blood group)): ExTRI2; PMID 33791221
- CDC25A (cell division cycle 25A): ExTRI2 (2 up, 0 down); PMID 34266408
- ESRRA (estrogen related receptor alpha): ExTRI2; PMID 33450359
- EZH2 (enhancer of zeste 2 polycomb repressive complex 2 subunit): ExTRI2 (11 up, 0 down); PMID 28706445, 29772566, 35580699, 33791221, 29408056, 33091189, 29386904, 21757686 and 1 more
- IL18 (interleukin 18): ExTRI2; PMID 37773725
- IL6 (interleukin 6): ExTRI2 (6 up, 1 down); PMID 31197256, 35069835, 31041569
- LACC1 (laccase domain multifunctional purine nucleosidase 1): ExTRI2; PMID 36610229
- LDHA (lactate dehydrogenase A): ExTRI2; PMID 34783291
- MAP1LC3A (microtubule associated protein 1 light chain 3 alpha): ExTRI2; PMID 34783291
- NOS2 (nitric oxide synthase 2): ExTRI2; PMID 37773725
- NUP62 (nucleoporin 62): ExTRI2; PMID 34783291
- PIK3R2 (phosphoinositide-3-kinase regulatory subunit 2): ExTRI2; PMID 32175798
- PKMYT1 (protein kinase, membrane associated tyrosine/threonine 1): ExTRI2 (2 up, 0 down); PMID 35580699
- PROM1 (prominin 1): ExTRI2; PMID 33791221
- PTGS2 (prostaglandin-endoperoxide synthase 2): ExTRI2; PMID 37773725
- PTK2 (protein tyrosine kinase 2): ExTRI2; PMID 32175798
- RHOA (ras homolog family member A): ExTRI2 (2 up, 0 down); PMID 29408056, 29772566
- RHOB (ras homolog family member B): ExTRI2 (2 up, 0 down); PMID 29772566, 29408056
- RHOC (ras homolog family member C): ExTRI2; PMID 29772566
- RPS6KB1 (ribosomal protein S6 kinase B1): ExTRI2; PMID 34783291
- SLC2A1 (solute carrier family 2 member 1): ExTRI2; PMID 34783291
- VCAM1 (vascular cell adhesion molecule 1): ExTRI2; PMID 37773725
- YAP1 (Yes1 associated transcriptional regulator): ExTRI2; PMID 38017132
- ZBTB3 (zinc finger and BTB domain containing 3): ExTRI2 (2 up, 0 down); PMID 29535137
- ZNF292 (zinc finger protein 292): ExTRI2 (3 up, 0 down); PMID 28319097

Repressed targets (41):
- AXIN2 (axin 2): ExTRI2; PMID 33104714
- MOB1A (MOB kinase activator 1A): ExTRI2 (1 up, 1 down); PMID 31941533
- HSPA5 (heat shock protein family A (Hsp70) member 5): ExTRI2; PMID 32056726
- CASP7 (caspase 7): ExTRI2; PMID 28661478
- MIR200A (microRNA 200a): ExTRI2; PMID 33779563
- CDKN2B (cyclin dependent kinase inhibitor 2B): ExTRI2 (1 up, 9 down); PMID 21540074, 30060056, 21310926, 18836456, 22086844, 23559091, 32270414
- NLRP3 (NLR family pyrin domain containing 3): ExTRI2 (0 up, 2 down); PMID 35069835
- CDK1 (cyclin dependent kinase 1): ExTRI2, SIGNOR (0 up, 4 down); PMID 25533466
- GFI1 (growth factor independent 1 transcriptional repressor): ExTRI2 (1 up, 4 down); PMID 24830456
- CDKN1A (cyclin dependent kinase inhibitor 1A): ExTRI2 (1 up, 2 down); PMID 31218831, 29386904, 31531877, 26984996
- CDH1 (cadherin 1): ExTRI2 (0 up, 4 down); PMID 33779563, 32175798, 34718323, 29408056
- COBLL1 (cordon-bleu WH2 repeat protein like 1): ExTRI2 (0 up, 2 down); PMID 30135119
- CCND1 (cyclin D1): ExTRI2 (1 up, 1 down); PMID 33104714, 29386904
- HRK (harakiri, BCL2 interacting protein): ExTRI2; PMID 28661478
- UHRF1 (ubiquitin like with PHD and ring finger domains 1): ExTRI2, SIGNOR (0 up, 4 down); PMID 25533466
- DUSP6 (dual specificity phosphatase 6): ExTRI2 (0 up, 2 down); PMID 29352142
- IL1B (interleukin 1 beta): ExTRI2 (1 up, 1 down); PMID 37773725, 35069835
- HOXA7 (homeobox A7): ExTRI2; PMID 29763382
- CDKN2A (cyclin dependent kinase inhibitor 2A): ExTRI2 (0 up, 7 down); PMID 34455155, 21540074, 19202064, 30060056, 21220025
- BECN1 (beclin 1): ExTRI2; PMID 34783291
- CDKN1C (cyclin dependent kinase inhibitor 1C): ExTRI2 (0 up, 3 down); PMID 30060056
- PPARG (peroxisome proliferator activated receptor gamma): ExTRI2, SIGNOR (0 up, 5 down); PMID 25533466
- CHKA (choline kinase alpha): ExTRI2; PMID 30629659
- JUN (Jun proto-oncogene, AP-1 transcription factor subunit): ExTRI2, HTRI (0 up, 2 down); PMID 17704768, 21252908
- SULF1 (sulfatase 1): ExTRI2; PMID 33846619
- CDKN2C (cyclin dependent kinase inhibitor 2C): ExTRI2; PMID 21540074
- SOX9 (SRY-box transcription factor 9): ExTRI2 (1 up, 1 down); PMID 25932147
- MEIS1 (Meis homeobox 1): ExTRI2; PMID 29763382
- SOD1 (superoxide dismutase 1): ExTRI2; PMID 37773725
- DDIT3 (DNA damage inducible transcript 3): ExTRI2; PMID 32056726
- ADAMDEC1 (ADAM like decysin 1): ExTRI2 (0 up, 2 down); PMID 30135119
- TJP1 (tight junction protein 1): ExTRI2; PMID 32175798, 29408056
- TP53 (tumor protein p53): ExTRI2; PMID 34455155
- FOS (Fos proto-oncogene, AP-1 transcription factor subunit): ExTRI2 (0 up, 2 down); PMID 21252908, 26725323
- TNF (tumor necrosis factor): ExTRI2 (1 up, 1 down); PMID 37773725, 35069835, 31041569
- CGN (cingulin): ExTRI2; PMID 33779563
- TNFRSF10A (TNF receptor superfamily member 10a): ExTRI2; PMID 28661478
- CTLA4 (cytotoxic T-lymphocyte associated protein 4): ExTRI2; PMID 31590057
- TLR4 (toll like receptor 4): ExTRI2 (0 up, 2 down); PMID 35069835
- ADAM28 (ADAM metallopeptidase domain 28): ExTRI2 (0 up, 2 down); PMID 30135119
- CDKN2D (cyclin dependent kinase inhibitor 2D): ExTRI2; PMID 26984996

Targets with no sign in the literature, given a positive sign by the database's default rules (19):
- STX4 (syntaxin 4): ExTRI2; PMID 32937583
- CRABP2 (cellular retinoic acid binding protein 2): ExTRI2; PMID 22825849
- LMNB1 (lamin B1): ExTRI2; PMID 27646113
- RIPK3 (receptor interacting serine/threonine kinase 3): ExTRI2; PMID 22825849
- MYC (MYC proto-oncogene, bHLH transcription factor): ExTRI2; PMID 26989077, 37935302, 37461630
- CFLAR (CASP8 and FADD like apoptosis regulator): ExTRI2; PMID 21252908
- STXBP2 (syntaxin binding protein 2): ExTRI2; PMID 32937583
- SNAI1 (snail family transcriptional repressor 1): ExTRI2; PMID 36470879, 34718323
- BMI1 (BMI1 proto-oncogene, polycomb ring finger): ExTRI2; PMID 29772566
- CCL7 (C-C motif chemokine ligand 7): ExTRI2; PMID 22825849
- XIST (X inactive specific transcript): ExTRI2; PMID 27252784
- SRF (serum response factor): ExTRI2; PMID 33564100
- SAV1 (salvador family WW domain containing protein 1): ExTRI2; PMID 37033161
- CXCL12 (C-X-C motif chemokine ligand 12): ExTRI2; PMID 27646113
- MDK (midkine): ExTRI2; PMID 27646113
- HOXB9 (homeobox B9): ExTRI2; PMID 18276649
- AREG (amphiregulin): ExTRI2; PMID 27646113
- MGP (matrix Gla protein): ExTRI2; PMID 27646113
- THBS1 (thrombospondin 1): ExTRI2; PMID 27646113

Regulator: KDM2B (lysine demethylase 2B)
